Mutual interactions of the mitochondrial compartment with hepatitis viruses and the consequences on the infections
Mitochondria in the biology, pathogenesis, and treatment of hepatitis virus infections. Changbo Qu, et al. Rev Med Virol. 2019 Sep;29(5):e2075. PMC6771966, F1

The mutual interactions of the mitochondrial compartment with hepatitis viruses and the consequences on the infections. Hepatitis viruses differentially modulate mitochondria antiviral‐signaling protein (MAVS) signaling. HAV and HCV cleave, while HEV induces MAVS aggregation. These interactions with MAVS result in enhancement or antagonism of innate immune response. Hepatitis viruses either induce or block the mitochondrial permeability transition pore (MPTP) opening, regulating the release of mitochondrial contents such as mitochondrial DNA (mtDNA) fragment or adenosine 5'‐triphosphate (ATP), which then lead to antiviral defense. mtDNA that are not completely degraded are able to enter the endocytic pathway through mitochondria‐derived vesicles, which engage Toll‐like receptor 9 (TLR9) in lysosomes and lead to the activation of the NF‐κB signaling and interferons (IFN) production. Sustained apoptosis caused by hepatitis virus infection triggers damage of membrane integrity, resulting in the liberation of mitochondrial contents into the extracellular milieu

Possible Homo sapiens genes, matched automatically to the figure's text: IFNG, MAVS, TBK1, CGAS, IRF3, IRF7
Possible Mus musculus genes, matched automatically to the figure's text: Ifng, Mavs, Tbk1, Cgas, Irf3, Irf7
